Candidate Homo sapiens genes, from OCR of the figure and alias matching: IFNG, CXCR5, STAT1, STAT4, STAT3, ICOS, PTEN, FOXO1, PHLPP2, CD28

Caption: Molecular mechanisms of Bcl-6 expression in T cells. Bcl-6, the master regulator of TFH cell differentiation is controlled by a complex signaling pathway. Co-stimulatory molecules such as CD28 and ICOS activate PI3K to induce Bcl-6 expression. PTEN, PHLPP2 inhibit Bcl-6 expression through interfering PI3K signaling and Foxo1 directly inhibits Bcl-6 expression. Various cytokines, such as IL-6, IL-21, IL-12, and IFN-γ induce Bcl-6 expression through JAK-STAT signaling pathway while high level of IL-2 in combination with IL-12 induces T-bet to inhibit Bcl-6. Blimp-1 and Bcl-6 is reciprocally regulating each other to make a decision of effector T cell fate between TFH and non-TFH effector cells. Some miRNA such as miR-17-92 induces Bcl-6 expression by interfering phosphatases, which inhibit PI3K signaling pathway while miR-10a directly inhibits Bcl-6 expression.
Paper: Insights into the Role of Follicular Helper T Cells in Autoimmunity. Hong-Jai Park, et al. Immune Netw. 2014 Feb;14(1):21-29. PMC3942504, F1
Pathway figure: Molecular mechanisms of Bcl-6 expression in T cells
